Organism: Sclerotinia sclerotiorum (strain ATCC 18683 / 1980 / Ss-1) (White mold) (Whetzelinia sclerotiorum)

Member: Very-long-chain 3-oxoacyl-CoA reductase, gene SS1G_14012, UniProt A7F8T1, EC 1.1.1.330
  a very-long-chain (3R)-3-hydroxyacyl-CoA + NADP(+) = a very-long-chain 3-oxoacyl-CoA + NADPH + H(+) [RHEA:48680]
  Location: Endoplasmic reticulum membrane; Single-pass membrane protein
  Function: Component of the microsomal membrane bound fatty acid elongation system, which produces the 26-carbon very long-chain fatty acids (VLCFA) from palmitate. Catalyzes the reduction of the 3-ketoacyl-CoA intermediate that is formed in each cycle of fatty acid elongation. VLCFAs serve as precursors for ceramide and sphingolipids.
  Evidence for the pathway: by similarity

Pathway: fatty acid biosynthesis (lipid metabolism) in Sclerotinia sclerotiorum (strain ATCC 18683 / 1980 / Ss-1) (White mold) (Whetzelinia sclerotiorum).
